Enzyme: taxadien-5alpha-ol O-acetyltransferase
EC 2.3.1.162
Class: Transferases > Acyltransferases > Transferring groups other than aminoacyl groups
Systematic name: acetyl-CoA:taxa-4(20),11-dien-5alpha-ol O-acetyltransferase
Also called: acetyl coenzyme A:taxa-4(20),11(12)-dien-5alpha-ol O-acetyl transferase

## Reaction
* acetyl-CoA + taxa-4(20),11-dien-5alpha-ol = CoA + taxa-4(20),11-dien-5alpha-yl acetate

## Reactions in KEGG
* Taxa-4(20),11(12)-dien-5alpha-ol + Acetyl-CoA <=> Taxa-4(20),11(12)-dien-5alpha-yl acetate + CoA (R06307)

## Substrates
* acetyl-CoA; taxa-4(20),11-dien-5alpha-ol

## Products
* CoA; taxa-4(20),11-dien-5alpha-yl acetate

## Pathways
* Diterpenoid biosynthesis (map00904)
* Metabolic pathways (map01100)
* Biosynthesis of secondary metabolites (map01110)

## Comment
* This is the third enzyme in the biosynthesis of the diterpenoid antineoplastic drug taxol (paclitaxel), which is widely used in the treatment of carcinomas, sarcomas and melanomas.

## Orthologs
* taxadien-5alpha-ol O-acetyltransferase (TAT, K12923)

## History
* EC 2.3.1.162 created 2002

## References
* Walker K et al. Partial purification and characterization of acetyl coenzyme A: taxa-4(20),11(12)-dien-5alpha-ol O-acetyl transferase that catalyzes the first acylation step of taxol biosynthesis. Arch Biochem Biophys 364:273-9 (1999) PMID:10190984
* Walker K et al. Molecular cloning of a taxa-4(20),11(12)-dien-5alpha-ol-O-acetyl transferase cDNA from Taxus and functional expression in Escherichia coli. Arch Biochem Biophys 374:371-80 (2000) PMID:10666320
